FAAP100 (chromosome 17 open reading frame 70)
Signalling relations curated in SPIKE. Organism: Homo sapiens.

- Downstream: FAAP100 activates (+) FANC(A-B-C-E-F-G-L-M) by physical interaction, acting on FANCA [Kitao 2011, PMID 21331524]
- Interacts with: FANCA (IP) [PMID 17396147]; FANCB (Y2H) [PMID 17396147]; FANCM [PMID 18285517, 20347428]; FANC(A-B-C-E-F-G-L-M) [PMID 21331524]